Curated chemical-gene interactions, Comparative Toxicogenomics Database
Organism: Rattus norvegicus

The compound results in increased expression of mRNA:
- Gli1, Shh, Smo (PMID 31326407)
- Ache, Prima1 (PMID 27019979)

The compound results in increased expression of protein:
- Gli1, Shh, Smo (PMID 31326407)

Interactions in context:
- the compound results in increased expression of and results in increased activity of ACHE protein (PMID 27019979)
- the compound inhibits the reaction [Hydrogen Peroxide results in increased expression of BAX protein] (PMID 31326407)
- the compound inhibits the reaction [Hydrogen Peroxide results in decreased expression of BCL2 protein] (PMID 31326407)
- cyclopamine inhibits the reaction [the compound inhibits the reaction [Hydrogen Peroxide results in decreased activity of CAT protein]] (PMID 31326407)
- the compound inhibits the reaction [Hydrogen Peroxide results in decreased activity of CAT protein] (PMID 31326407)
- the compound promotes the reaction [Hydrogen Peroxide results in increased expression of GLI1 mRNA] (PMID 31326407)
- the compound promotes the reaction [Hydrogen Peroxide results in increased expression of GLI1 protein] (PMID 31326407)
- the compound promotes the reaction [Hydrogen Peroxide results in increased expression of SHH mRNA] (PMID 31326407)
- the compound promotes the reaction [Hydrogen Peroxide results in increased expression of SHH protein] (PMID 31326407)
- the compound promotes the reaction [Hydrogen Peroxide results in increased expression of SMO mRNA] (PMID 31326407)
- the compound promotes the reaction [Hydrogen Peroxide results in increased expression of SMO protein] (PMID 31326407)

Effects on cell and tissue processes:
- cyclopamine inhibits the reaction [the compound inhibits the reaction [Hydrogen Peroxide results in increased lipid oxidation]], in Granulosa Cells, Cells, Cultured (PMID 31326407)
- cyclopamine inhibits the reaction [the compound inhibits the reaction [[Hydrogen Peroxide results in increased lipid oxidation] which results in increased abundance of Malondialdehyde]], in Granulosa Cells, Cells, Cultured (PMID 31326407)
- the compound inhibits the reaction [Hydrogen Peroxide results in increased lipid oxidation], in Granulosa Cells, Cells, Cultured (PMID 31326407)
- the compound inhibits the reaction [[Hydrogen Peroxide results in increased lipid oxidation] which results in increased abundance of Malondialdehyde], in Granulosa Cells, Cells, Cultured (PMID 31326407)
- cyclopamine inhibits the reaction [the compound inhibits the reaction [Hydrogen Peroxide results in increased negative regulation of cell population proliferation]], in Granulosa Cells, Cells, Cultured (PMID 31326407)
- the compound inhibits the reaction [Hydrogen Peroxide results in increased negative regulation of cell population proliferation], in Granulosa Cells, Cells, Cultured (PMID 31326407)
- cyclopamine inhibits the reaction [the compound inhibits the reaction [Hydrogen Peroxide results in increased negative regulation of glutathione peroxidase activity]], in Granulosa Cells, Cells, Cultured (PMID 31326407)
- the compound inhibits the reaction [Hydrogen Peroxide results in increased negative regulation of glutathione peroxidase activity], in Granulosa Cells, Cells, Cultured (PMID 31326407)
- cyclopamine inhibits the reaction [the compound inhibits the reaction [Hydrogen Peroxide results in increased negative regulation of superoxide dismutase activity]], in Granulosa Cells, Cells, Cultured (PMID 31326407)
- the compound inhibits the reaction [Hydrogen Peroxide results in increased negative regulation of superoxide dismutase activity], in Granulosa Cells, Cells, Cultured (PMID 31326407)
- cyclopamine inhibits the reaction [the compound inhibits the reaction [Hydrogen Peroxide results in increased positive regulation of apoptotic process]], in Granulosa Cells, Cells, Cultured (PMID 31326407)
- the compound inhibits the reaction [Hydrogen Peroxide results in increased positive regulation of apoptotic process], in Granulosa Cells, Cells, Cultured (PMID 31326407)

Compound: hyperoside (MeSH C021304)
